A compound

[Properties]
Formula: C57H92O28
Exact mass: 1224.5775
Mol weight: 1225.32

[Reactions]
this compound + H2O <=> 26-Desgluco-avenacoside B + D-Glucose (R10580, EC 3.2.1.188)

[Classification]
Phytochemical compounds > Terpenoids > Steroids > Furostan
Glycosides > O-glycosides > Saponins > Steroid

The compound described above: Avenacoside B
KEGG compound C08888
Also called: Nuatigenin 3-O-{alpha-L-rhamnopyranosyl-(1->2)-[beta-D-glucopyranosyl-(1->3)-beta-D-glucopyranosyl-(1->4)]-beta-D-glucopyranoside}-26-O-beta-D-glucopyranoside

[Comment]
Revised structure of avenacoside B [PMID:22972708]

[Cross-references]
CAS: 35920-91-3
PubChem: 11081
ChEBI: 2938
KNApSAcK: C00003565
J-GLOBAL: J783.390C
